NR0B1: pathway-derived functional interactions
Reactome functional interaction network. Organism: Homo sapiens.

NR0B1 is functionally linked, without direction, to [same complex, shared input] AR, ESR1, ESR2, MED1, NCOR1, NCOR2.